Genome-Scale Metabolic Model Reconstruction and in Silico Investigations of Methane Metabolism in Methylosinus trichosporium OB3b
Genome-Scale Metabolic Model Reconstruction and in Silico Investigations of Methane Metabolism in Methylosinus trichosporium OB3b. Sanzhar Naizabekov, et al. Microorganisms. 2020 Mar;8(3):437. PMC7144005, F5a

The flux distribution maps between the serine cycle, EMC pathway and TCA cycle. The maps were drawn with the help of Escher software []. The circles refer to metabolites, the arrows refer to reactions, and numbers refer to flux values in mmol gDCW−1 h−1. (a) Reference map for metabolite names, carbon and energy balance. CRN refers to crotonyl-CoA, 3HB refers to 3-hydroxybutyrate, AACOA refers to acetoacetyl-CoA, PEP refers to phosphoenolpyruvate, OAA refers to oxaloacetate, AKG refers to alpha-ketoglutarate, FUM refers to fumarate, MAL refers to malate; S- and R-MMCOA refer to S- and R-methylmalonyl-CoA respectively; and PPCOA refers to propionyl-CoA. (b) Unconstrained flux distribution map. No acetyl-CoA production flux via pyruvate is recorded. (c) Flux distribution when 1/3 of acetyl-CoA is forced to be produced from pyruvate. D,E,F refers to reversible TCA flux distribution maps: (d) 2-oxoglutarate is allowed to be produced from succinyl-CoA via reversible 2-oxoglutarate dehydrogenase reaction; (e) 2-oxoglutarate is allowed to be produced from succinyl-CoA via forward 2-oxoacid ferredoxin synthase reaction only; (f) both irreversible 2-oxoglutarate reaction and 2-oxoacid ferredoxin synthase reactions are allowed to carry flux.

Automatic matches of the figure's words to Homo sapiens gene names (unchecked): PHB1, DECR1, CORIN, CRNKL1, ATP8A2, WDTC1, MAL, MRTFA, TIRAP, PAEP, PREP, PTPN22
